Organism: Homo sapiens
Source: CORUM
Cell line: HEK293 cells
Purification: luminiscence technology
Reference: PMID 15778503

Subunits (2):
- LRP5 (LDL receptor related protein 5): Low-density lipoprotein receptor-related protein 5
- SOST (sclerostin): Sclerostin

Complex: LRP5-SOST complex
SOST binds to both LRP5 and LRP6 and inhibits the canonical Wnt pathway. Formation of the LRP5-SOST complex has also been shown in PMID: 15908424
Functions: negative regulation of canonical Wnt signaling pathway
